MICAL2: pathway-derived functional interactions
Reactome functional interaction network. Organism: Homo sapiens.

- MICAL2 is acted on by [expression control] CTCF.